Category: Class I-like SAM-binding methyltransferase superfamily, Trm1
Organism: Homo sapiens
Source: UniProt family, family

Members (2):
- TRMT1, TRMT1L